Mepivacaine Drug Metabolism Action Pathway (SMP0143391)

Organism: Homo sapiens
Category: Drug Action

Compounds and other labels in the diagram
Mepivacaine